GPR12 (G protein-coupled receptor 12)
Signalling relations curated in SPIKE. Organism: Homo sapiens.

- Member of: Rhodopsin-alpha (family)